A drug

Properties
  Formula: C38H42N8O6S2
  Exact mass: 770.2669
  Mol weight: 770.92

Efficacy
  Supplement (vitamin B1)

Name of this drug: Bisbentiamine (JAN/INN)
KEGG drug D01284
Also called: Beston (TN)

Classification
  Therapeutic category of drugs in Japan > 3  Agents affecting metabolism > 31  Vitamins > 312  Vitamin B1 preparations > 3122  Vitamin B1 derivatives
  Classification of Japanese OTC drugs > Nourishing tonics and health supplements > 35 Vitamin B1 based drugs
  Classification of Japanese OTC drugs > Nourishing tonics and health supplements > 42 Vitamin B1B6B12 based drugs
  Classification of Japanese OTC drugs > Nourishing tonics and health supplements > 43 Vitamin containing supplements
  Risk category of Japanese OTC drugs > Third-class OTC drugs > Inorganic and organic chemicals > Bisbentiamine

Comment
  Thiamine derivative
  Therapeutic category: 3122
  Product: D01284<JP>

Cross-references
  CAS: 2667-89-2
  PubChem: 7848347
  ChEBI: 31288
  LigandBox: D01284
  J-GLOBAL: J3.396K
